Organism: Homo sapiens
EC: 3.6.4.13
Specific function: Probable ATP-dependent RNA helicase. May play a role in spermatogenesis.

Pathways
Hepatitis B (map05161); RIG-I-like receptor signaling pathway (map04622); Viral carcinogenesis (map05203)

Associated metabolites
Adenosine triphosphate; Water; ADP; Phosphate

Gene Ontology
Cellular component: cytoplasm; nucleus
Molecular function: ATP binding; RNA binding; DNA binding; ATP-dependent helicase activity

Protein: ATP-dependent RNA helicase DDX3Y (gene DDX3Y, UniProt O15523, HMDBP11673, locus Yq11); also called DEAD box protein 3, Y-chromosomal